PAC1-PAC2 proteasomal chaperone complex
Type: complex
Organism: Homo sapiens
Identifier: SIGNOR-C693
Members: PSMG1, PSMG2

Curated causal relations that act on it:
1. PSMG1 (Proteasome assembly chaperone 1) is a component of PAC1-PAC2 proteasomal chaperone complex (complex).
  Evidence (PMID 18786393; Homo sapiens): The 26S proteasome mediates ubiquitin-dependent proteolysis in eukaryotic cells. A number of studies including very recent ones have revealed that assembly of its 20S catalytic core particle is an ordered process that involves several conserved proteasome assembly chaperones (PACs). Two heterodimeric chaperones, PAC1-PAC2 and PAC3-PAC4, promote the assembly of rings composed of seven alpha subunits. Subsequently, beta subunits join to form half-proteasome precursor complexes containing all but one of the 14 subunits.
2. PSMG2 (Proteasome assembly chaperone 2) is a component of PAC1-PAC2 proteasomal chaperone complex (complex).
  Evidence (PMID 18786393; Homo sapiens): The 26S proteasome mediates ubiquitin-dependent proteolysis in eukaryotic cells. A number of studies including very recent ones have revealed that assembly of its 20S catalytic core particle is an ordered process that involves several conserved proteasome assembly chaperones (PACs). Two heterodimeric chaperones, PAC1-PAC2 and PAC3-PAC4, promote the assembly of rings composed of seven alpha subunits. Subsequently, beta subunits join to form half-proteasome precursor complexes containing all but one of the 14 subunits.